MET/HGF signaling and functional cross-talk with other pathways
Role of HGF/MET axis in resistance of lung cancer to contemporary management. Kanwal Pratap Singh Raghav, et al. Transl Lung Cancer Res. 2012 Sep;1(3):179-193. PMC4367559, F1

Schematic representation of MET/HGF signaling and functional cross-talk with other pathways. Hepatocyte growth factor (HGF) binds to MET receptor and activates kinase activity which then phosphorylates the docking site and recruits effector molecules [Growth factor receptor-bound protein 2 (GRB2), GRB2-associated-binding protein 1 (GAB1), SRC homology 2 domain-containing phosphatase 2 (SHP2), Son of sevenless-1 (SOS-1) and Sarcoma non-receptor tyrosine kinase (SRC)]. Downstream signaling pathways such as the Mitogen-activated protein kinase (ERK/MAPK) pathway, the Phosphatidylinositol 3 kinase (PI3K-AKT) pathway and the Phospholipase-Cγ (PLC-γ) pathway are activated. These effector pathways are shared by the epidermal growth factor receptor (EGFR/EGF) pathway, the vascular epidermal growth factor (VEGFR-2/VEGF-A) pathway, the HER2 pathway and the EML4-ALK pathway. The signals affect gene expression and promote cell proliferation and survival, angiogenesis and cytoskeletal alterations resulting in cancer growth and progression. EGFR and HER2 can Trans-phosphorylate and activate MET. MET activation increases transcriptional expression of VEGF-A and WNT ligand and activates VEGF pathway and WNT-β-catenin pathway, respectively. β-catenin increases MET expression.

Possible Homo sapiens genes, matched automatically to the figure's text: HGF, EGF, VEGFA, EGFR, GAB1, GRB2, SHE, SRC, ALK, CTNNB1, MTOR, BAD
